Organism: Pseudomonas putida (strain GB-1)

Sub-pathway: D-ribose 5-phosphate from beta-D-ribopyranose
Step 1 of 2: D-ribose pyranase, gene rbsD (PputGB1_3487), UniProt B0KKS4, EC 5.4.99.62
  beta-D-ribopyranose = beta-D-ribofuranose [RHEA:25432]
  Location: Cytoplasm
  Evidence for the pathway: by sequence model

Pathway: D-ribose degradation (carbohydrate metabolism) in Pseudomonas putida (strain GB-1).
